Pentose Phosphate Pathway in Escherichia coli 'BL21-Gold(DE3)pLysS AG'
Subsystem of iECBD_1354, a genome-scale metabolic model of Escherichia coli 'BL21-Gold(DE3)pLysS AG'. It holds 11 reactions and 13 genes.

1. 6-phosphogluconate dehydratase (EDD), EC 4.2.1.12
   6-Phospho-D-gluconate → 2-Dehydro-3-deoxy-D-gluconate 6-phosphate + H2O  (cytosol)
   Genes: ECBD_1788
   Rhea 17280, 17278; KEGG R02036; MetaNetX MNXR97898

2. 2-dehydro-3-deoxy-phosphogluconate aldolase (EDA), EC 4.1.2.14, 4.1.2.55
   2-Dehydro-3-deoxy-D-gluconate 6-phosphate → Glyceraldehyde 3-phosphate + Pyruvate  (cytosol)
   Genes: ECBD_1789
   Rhea 17092, 17091; KEGG R05605; MetaNetX MNXR97897

3. Transaldolase (TALA), EC 2.2.1.2
   Glyceraldehyde 3-phosphate + Sedoheptulose 7-phosphate ⇌ D-Erythrose 4-phosphate + D-Fructose 6-phosphate  (cytosol)
   Genes: ECBD_1226 or ECBD_3610
   Rhea 17056, 17055; KEGG R01827; MetaNetX MNXR104715

4. Sedoheptulose 1,7-bisphosphate D-glyceraldehyde-3-phosphate-lyase (FBA3), EC 4.1.2.13
   Sedoheptulose 1,7-bisphosphate ⇌ Dihydroxyacetone phosphate + D-Erythrose 4-phosphate  (cytosol)
   Genes: ECBD_0813
   Rhea 30167, 30170; KEGG R01829; MetaNetX MNXR99461

5. Transketolase (TKT2), EC 2.2.1.1
   D-Erythrose 4-phosphate + D-Xylulose 5-phosphate ⇌ D-Fructose 6-phosphate + Glyceraldehyde 3-phosphate  (cytosol)
   Genes: ECBD_1225
   Rhea 27627, 27628; KEGG R01830; MetaNetX MNXR104869

6. Transketolase (TKT1), EC 2.2.1.1
   Alpha-D-Ribose 5-phosphate + D-Xylulose 5-phosphate ⇌ Glyceraldehyde 3-phosphate + Sedoheptulose 7-phosphate  (cytosol)
   Genes: ECBD_1225
   MetaNetX MNXR104868

7. Phosphofructokinase (s7p) (PFK_3), EC 2.7.1.11
   ATP + Sedoheptulose 7-phosphate → ADP + H+ + Sedoheptulose 1,7-bisphosphate  (cytosol)
   Genes: ECBD_4108
   Rhea 31445, 31446; KEGG R01843; MetaNetX MNXR102510

8. Glucose 6-phosphate dehydrogenase (G6PDH2r), EC 1.1.1.363, 1.1.1.49
   D-Glucose 6-phosphate + NADP+ ⇌ 6-phospho-D-glucono-1,5-lactone + H+ + NADPH  (cytosol)
   Genes: ECBD_1787
   Rhea 15842, 15843; KEGG R00835; MetaNetX MNXR99907

9. Phosphogluconate dehydrogenase (GND), EC 1.1.1.44, 1.1.1.351
   6-Phospho-D-gluconate + NADP+ → CO2 + NADPH + D-Ribulose 5-phosphate  (cytosol)
   Genes: ECBD_1630
   Rhea 10116, 10117; KEGG R01528; MetaNetX MNXR100389

10. Ribulose 5-phosphate 3-epimerase (RPE), EC 5.1.3.1
   D-Ribulose 5-phosphate ⇌ D-Xylulose 5-phosphate  (cytosol)
   Genes: ECBD_3738 or ECBD_0361
   Rhea 13677, 13680; KEGG R01529; MetaNetX MNXR104083

11. Ribose-5-phosphate isomerase (RPI), EC 5.3.1.6
   Alpha-D-Ribose 5-phosphate ⇌ D-Ribulose 5-phosphate  (cytosol)
   Genes: ECBD_0824 or ECBD_3940
   MetaNetX MNXR104084

Genes: ECBD_1789, ECBD_1788, ECBD_0813, ECBD_1787, ECBD_1630, ECBD_4108, ECBD_3738, ECBD_0361, ECBD_0824, ECBD_3940, ECBD_1226, ECBD_3610, ECBD_1225